Lopez2014 - A Validated Mathematical Model of Tumor Growth Including Tumor-Host Interaction and Cell-Mediated Immune Response (BioModels BIOMD0000000784)

Organism: Mus musculus
Publication: PMID 25348062
Annotated as: GO:0002286

This is a dynamical model of cancer growth that includes three interacting cell populations of tumor cells, healthy host cells and immune effector cells. The tumor-immune and the tumor-host interactions are characterized to reproduce experimental results.

Compartments: compartment (size 1) NCIT:C94498

Species
- x_Tumor_Cells: initial 0.1; CL:0001063
- y_Healthy_Cells: initial 0.9; CL:0000000
- z_Effector_Cells: initial 0.2; CL:0000911

Reactions
1. Tumor_Growth: (nothing) => x_Tumor_Cells
   rate = compartment * Function_for_Tumor_Growth(x_Tumor_Cells)
   NCIT:C18081
2. Tumor_Competition_Healthy_Cells: x_Tumor_Cells => (nothing)
   modifier: y_Healthy_Cells (raises the rate)
   rate = compartment * Function_for_Tumor_Competition_Healthy_Cells(a_12, y_Healthy_Cells, x_Tumor_Cells)
   NCIT:C20751
3. Tumor_Killing: x_Tumor_Cells => (nothing)
   rate = compartment * D_x_z * x_Tumor_Cells
   GO:0008219
4. Healthy_Cells_Production: (nothing) => y_Healthy_Cells
   rate = compartment * Function_for_Helper_Cells_Production(r_2, y_Healthy_Cells)
   NCIT:C18081
5. Healthy_Cells_Competition_Tumor: y_Healthy_Cells => (nothing)
   modifier: x_Tumor_Cells (raises the rate)
   rate = compartment * Function_for_Healthy_Cells_Competition_Tumor(a_21, x_Tumor_Cells, y_Healthy_Cells)
   NCIT:C20751
6. Effector_Production_Constant: (nothing) => z_Effector_Cells
   rate = compartment * Constant_flux__irreversible(v)
   with v = 1
   NCIT:C18081
7. Effector_Death: z_Effector_Cells => (nothing)
   rate = compartment * d_3 * z_Effector_Cells
   GO:0008219
8. Effector_Recruitment: (nothing) => z_Effector_Cells
   modifier: x_Tumor_Cells (raises the rate)
   rate = compartment * Function_for_Effector_Recruitment(g, D_x_z, x_Tumor_Cells, h)
   GO:0072683
9. Effector_Competition_Tumor: z_Effector_Cells => (nothing)
   modifier: x_Tumor_Cells (raises the rate)
   rate = compartment * Function_for_Effector_Competition_Tumor(a_31, x_Tumor_Cells, z_Effector_Cells)
   NCIT:C20751

Rules and equations
- h_x = ModelValue_3 * x_Tumor_Cells^ModelValue_2
- D_x_z = ModelValue_1 * z_Effector_Cells^ModelValue_2 / (h_x + z_Effector_Cells^ModelValue_2)

Functions
- Constant_flux__irreversible(v) = v
- Function_for_Healthy_Cells_Competition_Tumor(a_21, x, y) = a_21 * x * y
- Function_for_Effector_Competition_Tumor(a_31, x, z) = a_31 * x * z
- Function_for_Tumor_Competition_Healthy_Cells(a_12, y, x) = a_12 * y * x
- Function_for_Tumor_Growth(x) = x * (1 - x)
- Function_for_Helper_Cells_Production(r_2, y) = r_2 * y * (1 - y)
- Function_for_Effector_Recruitment(g, D_x_z, x, h) = g * D_x_z^2 * x^2 / (h + D_x_z^2 * x^2)

Parameters
a_12 = 0.195; d = 5; lambda = 0.21; s = 11.5; r_2 = 0.35; a_21 = 0.954; d_3 = 0.112; g = 0.29; h = 7.95e-11; a_31 = 5.25; ModelValue_1 (Initial for d) = 5; ModelValue_2 (Initial for lambda) = 0.21
ModelValue_3 (Initial for s) = 11.5

Initial assignments
- ModelValue_1 = d
- ModelValue_2 = lambda
- ModelValue_3 = s